Grin2a: innate immunity interactions
Curated in InnateDB. Organism: Mus musculus.

Grin2a interacts with Il16 (physical association). two hybrid array, PMID 10479680; anti bait coimmunoprecipitation, PMID 10479680
Pin1 interacts with Grin2a (physical association). anti bait coimmunoprecipitation, hippocampus, PMID 28239767